Equation: 2 a Fe(II)-siderophore + NAD(+) + H(+) = 2 a Fe(III)-siderophore + NADH
Participants:
- 2 x a Fe(II)-siderophore: GENERIC:11344; reactive part Fe(2+) (CHEBI:29033)
- NAD(+) [NAD(1−)]: CHEBI:57540; formula C21H26N7O14P2, charge -1; SMILES NC(=O)c1ccc[n+]([C@@H]2O[C@H](COP(=O)([O-])OP(=O)([O-])OC[C@H]3O[C@@H](n4cnc5c(N)ncnc54)[C@H](O)[C@@H]3O)[C@@H](O)[C@H]2O)c1
- H(+) [hydron]: CHEBI:15378; formula H, charge 1; SMILES [H+]
- 2 x a Fe(III)-siderophore: GENERIC:11342; reactive part Fe(3+) (CHEBI:29034)
- NADH [NADH(2−)]: CHEBI:57945; formula C21H27N7O14P2, charge -2; SMILES NC(=O)C1=CN([C@@H]2O[C@H](COP(=O)([O-])OP(=O)([O-])OC[C@H]3O[C@@H](n4cnc5c(N)ncnc54)[C@H](O)[C@@H]3O)[C@@H](O)[C@H]2O)C=CC1
Reaction SMILES (left to right): [Fe+2].[Fe+2].NC(=O)C1=CC=C[N+]([C@@H]2O[C@H](COP(=O)([O-])OP(=O)([O-])OC[C@H]3O[C@@H](N4C=NC5=C4N=CN=C5N)[C@H](O)[C@@H]3O)[C@@H](O)[C@H]2O)=C1.[H+]>>[Fe+3].[Fe+3].NC(=O)C1=CN([C@@H]2O[C@H](COP(=O)([O-])OP(=O)([O-])OC[C@H]3O[C@@H](N4C=NC5=C4N=CN=C5N)[C@H](O)[C@@H]3O)[C@@H](O)[C@H]2O)C=CC1
Status: approved, chemically balanced.

Enzymes curated in Swiss-Prot (20 proteins, 11 organisms):
- Acinetobacter baumannii: bauF (A0A1E3M8P2; physiological direction right-to-left; experimental; PMID:34308084)
- Archaeoglobus fulgidus (strain ATCC 49558 / DSM 4304 / JCM 9628 / NBRC 100126 / VC-16): feR (O29428; experimental; PMID:10593977)
- Paracoccus denitrificans: ferA (P84468; experimental; PMID:14728682); ferB (P84469; experimental; PMID:14728682)
- Vibrio vulnificus: iutB (A0A1W7HCY1; physiological direction right-to-left; experimental; PMID:32681432); vuuB (V5XKC3; physiological direction right-to-left; experimental; PMID:32681432)
- Arabidopsis thaliana (Mouse-ear cress): FRO3 (F4I4K7); FRO2 (P92949); FRO7 (Q3KTM0); FRO6 (Q8RWS6); FRO8 (Q8VY13); FRO4 (Q8W110); FRO5 (Q9FLW2); FRO1 (Q9LMM2)
- Candida albicans (Yeast): CFL1 (P78588)
- Eremothecium gossypii (strain ATCC 10895 / CBS 109.51 / FGSC 9923 / NRRL Y-1056) (Yeast) (Ashbya gossypii): FRE8 (Q75CQ8)
- Saccharomyces cerevisiae (strain ATCC 204508 / S288c) (Baker's yeast): FRE8 (Q12209)
- Vibrio cholerae serotype O1 (strain ATCC 39315 / El Tor Inaba N16961): viuB (P0C6Q2; physiological direction right-to-left; by similarity)
- Vibrio cholerae serotype O1 (strain ATCC 39541 / Classical Ogawa 395 / O395): viuB (A5F660; physiological direction right-to-left; by similarity)
- Vibrio vulnificus (strain CMCP6): vuuB (Q56743; physiological direction right-to-left; by similarity)

Literature: PMID:14728682

Enzyme classification: EC 1.16.1.10, ferric-chelate reductase [NAD(P)H]; EC 1.16.1.7, ferric-chelate reductase (NADH)
Gene Ontology function: GO:0140618 ferric-chelate reductase (NADH) activity
Cross-references: MetaCyc FERRIC-CHELATE-REDUCTASE-RXN
Rhea entry RHEA:15061.
